MNXR136830: 4-hydroxybenzylacetate esterase

Reaction: 4-hydroxybenzylacetate (MNXM10196) + H2O (WATER) = 4-hydroxybenzyl alcohol (MNXM107505) + acetate (MNXM26)
Not balanced or not checked.
Compounds:
- 4-hydroxybenzylacetate (MNXM10196; seedM:cpd16658)
- H2O (WATER; mnx:WATER), H2O, charge 0, SMILES [H]O[H]
- 4-hydroxybenzyl alcohol (MNXM107505; chebi:67410), C7H8O2, charge 0, SMILES OCC1=CC=C(O)C=C1
- acetate (MNXM26; chebi:30089), C2H3O2, charge -1, SMILES CC(=O)[O-]

The same reaction in each source database:
- ModelSEED rxn12238 (4-hydroxybenzylacetate esterase; RXNIM-6209): H2O + 4-hydroxybenzylacetate = Acetate + H+ + 4-Hydroxy-benzylalcohol
